A KEGG ortholog group

Reactions catalysed
N3-Fumaroyl-L-2,3-diaminopropanoate + L-Glutamine + ATP + H2O <=> 3-{[(2E)-4-Amino-4-oxobut-2-enoyl]amino}-L-alanine + L-Glutamate + AMP + Diphosphate (R12352)

Pathways
Biosynthesis of various antibiotics (map00998)
Metabolic pathways (map01100)
Biosynthesis of secondary metabolites (map01110)

Modules
Dapdiamides biosynthesis, L-2,3-diaminopropanoate => dapdiamide A/B/C (M00904)

The ortholog described above: N-3-fumaroyl-(S)-2,3-diaminopropanoate amidotransferase
KEGG ortholog K01957
Symbol: ddaH
EC: 6.3.5.-

Cross-references
COG: COG0367

References
Hollenhorst MA et al. The ATP-dependent amide ligases DdaG and DdaF assemble the fumaramoyl-dipeptide scaffold of the dapdiamide antibiotics. Biochemistry 48:10467-72 (2009) doi:10.1021/bi9013165
Dawlaty J et al. Dapdiamides, tripeptide antibiotics formed by unconventional amide ligases. J Nat Prod 73:441-6 (2010) doi:10.1021/np900685z
